Pathway figure: Signaling pathways and molecular mechanisms mediating dendritic spine injury and drebrin A loss in epilepsy
Paper: Potential Role of Drebrin A, an F-Actin Binding Protein, in Reactive Synaptic Plasticity after Pilocarpine-Induced Seizures: Functional Implications in Epilepsy. Lotfi Ferhat. Int J Cell Biol. 2012;2012:474351. PMC3349265, Figure 5
Text mining of the figure suggests these Homo sapiens genes: PPP3R1, ACTG2, ACTA2, PPP3CA, CASP5, PAK5, PPP3R2, PAK1, CASP3, CASP4, ACTA1, ACTB, CASP6, PAK4, PAK6, DSTN, PAK2, ACTC1, ACTG1, CFL2, CFL1, PAK3, LIMK1, CASP1, CASP9, CASP8, CASP7, CASP2, PPP3CB, PPP3CC, CASP12, CASP10, CASP14

Caption: Potential signaling pathways and molecular mechanisms mediating dendritic spine injury and drebrin A loss in epilepsy. Acute seizure or chronic epileptogenesis may lead to activation of calcium-dependent phosphatase, calcineurin, which in turn causes cofilin dephosphorylation either directly or indirectly via an intermediary phosphatase, known as slingshot. Cofilin activity can also be regulated by phosphorylation via the PAK-LIM-kinase pathway. Thus, higher slingshot and/or lower PAK/LIM kinase activities in the hippocampi with epilepsy, leading to less phosphorylation of cofilin, would potentially increase cofilin binding to F-actin, and this could cause depolymerization of F-actin, leading to the prevention and/or dissociation of drebrin from its actin-binding site. This would result in drebrin A translocation to the cytosol leading to its degradation by active caspase. Ultimately, the breakdown of the actin cytoskeleton in dendrites can lead to synaptic dysfunction in epilepsy.
